a trans-delta2-cis,cis-5,17-C36:3-[acp] (cpd28628) in ModelSEED biochemistry

formula C50H90N3O9PR2S, charge 0; SMILES *[NH2+][C@@H](COP(=O)([O-])OCC(C)(C)[C@@H](O)C(=O)NCCC(=O)NCCSC(=O)/C=C/C/C=C\CCCCCCCCCC/C=C\CCCCCCCCCCCCCCCCCC)C(*)=O

Synonyms: a trans-delta2-cis,cis-5,17-C36:3-[acyl-carrier-protein]; trans-D2-cis-cis-D5-17-C36-3-ACPs

MetaCyc trans-D2-cis-cis-D5-17-C36-3-ACPs

Formed in:
- a cis,cis-delta5,17-3-hydroxyC36:2[acp] <=> H2O + a trans-delta2-cis,cis-5,17-C36:3-[acp] (rxn26661)
Consumed in:
- NADH + H+ + a trans-delta2-cis,cis-5,17-C36:3-[acp] <=> NAD + a cis,cis-delta5,17-C36:2-[acp] (rxn26584, EC 1.3.1.10)